Organism: Homo sapiens
Source: CORUM
Cell line: blood serum, pleural fluid
Purification: molecular sieving; electrophoretic mobility shift assay
Reference: PMID 17511605

Subunits (2):
- LTF (lactotransferrin): Lactotransferrin
- CP (ceruloplasmin): Ceruloplasmin

Complex: CP-LTF complex
Synonyms: CP-LF complex
Functions: multicellular organismal-level iron ion homeostasis
